Pathway figure: The mechanistic hypothesis described in  can also be used to explain the large difference in diastereoselectivity observed in reactions of cyclic alkenes as compared to acyclic internal alkenes
Paper: PMC2750864
